Possible Homo sapiens genes, matched automatically to the figure's text: SAG, SHH, SMO

Caption: (a) Hh canonical pathway induced by recShh and SAG. Non-lipidated form of Hh (recShh) or SAG by binding to Ptch and Smo, respectively, inhibits 3T3-L1 adipogenesis in minimal induction medium through Smo activation leading to Gli factors transactivation, and adipocyte differentiation inhibition.(b) Hh non-canonical pathway induced by MPHh+ and GSA-10. MPHh+ (by binding to Ptch ?) trigger a potent inhibition of adipocyte conversion similar to the inhibitory effects of recShh or SAG, but molecular mechanisms differ and involve non-canonical Hh signalling. Smo agonist GSA-10 recapitulates the hallmarks of MPHh+-induced anti-adipogenic effects. Despite a Smo-dependency, MPHh+ and GSA-10 effects are independent of increased transcription of Gli1 factors. Conversely, MPHh+ and GSA-10 both rely on a Smo/Lkb1/Ampk axis to exert their anti-adipogenic effects, illustrating non-canonical Hh responses.
Paper: Hedgehog associated to microparticles inhibits adipocyte differentiation via a non-canonical pathway. Audrey Fleury, et al. Sci Rep. 2016;6:23479. PMC4806302, Figure 6
Pathway figure: Hedgehog associated to microparticles inhibits adipocyte differentiation via a non-canonical pathway
